MNXR205934: reaction in the MetaNetX namespace

Reaction: 1-Docosahexaenoylglycerophosphocholine + cholesterol ester = Phosphatidylcholine + cholesterol
Not balanced or not checked.
Compounds:
- 1-Docosahexaenoylglycerophosphocholine (MNXM1560701; vmhM:pcholdoc_hs), C34H59NO7P, charge 1, SMILES CCCCCCC=CCC=CCC=CCC=CCC=CCC=CCCC(=O)OCC(O)COP(=O)(O)OCC[N+](C)(C)C
- cholesterol ester (MNXM1564118; vmhM:xolest2_hs), C28H45O2*, charge 0, SMILES [*]C(=O)O[C@H]1CC[C@@]2(C)C(=CC[C@H]3[C@@H]4CC[C@H]([C@H](C)CCCC(C)C)[C@@]4(C)CC[C@@H]32)C1
- Phosphatidylcholine (MNXM1564056; vmhM:pchol_hs), C10H18NO8P*2, charge 0, SMILES [*]C(=O)OCC(COP(=O)([O-])OCC[N+](C)(C)C)OC([*])=O
- cholesterol (MNXM726122; chebi:16113), C27H46O, charge 0, SMILES CC(C)CCC[C@@H](C)[C@H]1CC[C@H]2[C@@H]3CC=C4C[C@@H](O)CC[C@]4(C)[C@H]3CC[C@]12C

The same reaction in each source database:
- VMH LCAT57e: cholesterol + Phosphatidylcholine => cholesterol ester + 1-Docosahexaenoylglycerophosphocholine
